CCAP-R
Organism: Drosophila melanogaster
Protein name: Cardioacceleratory peptide receptor

Ligands in cell-cell communication lists:
- Akh (Adipokinetic hormone): listed by FlyPhoneDB, FlyPhoneDB2; other; high rank; annotation
- CCAP (Cardioactive peptide): listed by FlyPhoneDB, FlyPhoneDB2; other; high rank; annotation
- Crz (Pro-corazonin): listed by FlyPhoneDB, FlyPhoneDB2; other; high rank; annotation
- Galphas (G protein alpha s subunit): listed by FlyPhoneDB2; other; moderate rank; prediction